EC 2.1.1.373: 2-hydroxy-4-(methylsulfanyl)butanoate S-methyltransferase (BRENDA)
Reaction: S-adenosyl-L-methionine + (2R)-2-hydroxy-4-(methylsulfanyl)butanoate = S-adenosyl-L-homocysteine + (2R)-4-(dimethylsulfaniumyl)-2-hydroxybutanoate
Class: Transferases > Transferring one-carbon groups > Methyltransferases
Synonyms: dsyB, methylthiohydroxybutryate methyltransferase, methylthiohydroxybutyrate methyltransferase, methylthiohydroxybutyrate S-methyltransferase, MMT, MTHB methyltransferase, MTHB S-methyltransferase, MTHB-methyltransferase, SIAM614_21095, Tp23128, TpMT2, XP_002291473
MetaCyc pathways: dimethylsulfoniopropanoate biosynthesis III (algae and phytoplankton)

Protein:
- Ulva pertusa, uncultured bacterium, Acropora cervicornis, Acropora cervicornis CCMP1771, Alexandrium tamarense, Alexandrium tamarense CCMP1771, Chrysochromulina tobinii, Chrysochromulina tobinii CCMP291, Fragilariopsis cylindrus, Fragilariopsis cylindrus CCMP1102, Lingulodinium polyedra, Lingulodinium polyedra CCMP1936, Prymnesium parvum, Prymnesium parvum CCAP941, Prymnesium parvum CCAP946/1B, Symbiodinium microadriaticum, Symbiodinium microadriaticum CCMP2467, Ulva intestinalis, Amorphus coralli, Amorphus coralli DSM 19760, Pseudooceanicola batsensis, Salipiger bermudensis, Salipiger bermudensis HTCC2601 [Ito 2011, Zheng 2020, Curson 2018, Summers 1998, Curson 2017]
- by interrogating the Ocean Microbial Reference Gene Catalogue Metagenomic Database (OM-RGC25; predominantly surface seawater samples), dsyB is predicted to be present in up to 0.35% of bacteria. Sea surface microlayer samples possesse about 3fold higher dsyB transcripts than those from subsurface seawater samples; bacterium [Sun 2020]
- A0A1P8C677; Roseibium aggregatum, Roseibium aggregatum LZB033 [Curson 2017]
- THAPSDRAFT_269095 (B8C5X1); Thalassiosira pseudonana, Thalassiosira pseudonana CCMP1335 [Kageyama 2018]

Natural substrates and products:
- S-adenosyl-L-methionine + (2R)-2-hydroxy-4-(methylsulfanyl)butanoate -> S-adenosyl-L-homocysteine + (2R)-4-(dimethylsulfaniumyl)-2-hydroxybutanoate (the enzyme catalyses the key step of dimethylsulfoniopropionate biosynthesis in many phytoplankton); Lingulodinium polyedra, Symbiodinium microadriaticum, Prymnesium parvum, Acropora cervicornis, Fragilariopsis cylindrus, Alexandrium tamarense, Chrysochromulina tobinii, Chrysochromulina tobinii CCMP291, Prymnesium parvum CCAP946/1B, Lingulodinium polyedra CCMP1936, Alexandrium tamarense CCMP1771, Prymnesium parvum CCAP941, Fragilariopsis cylindrus CCMP1102, Acropora cervicornis CCMP1771, Symbiodinium microadriaticum CCMP2467 [Curson 2018]
- S-adenosyl-L-methionine + (2R)-2-hydroxy-4-(methylsulfanyl)butanoate -> S-adenosyl-L-homocysteine + (2R)-4-(dimethylsulfaniumyl)-2-hydroxybutanoate (the enzyme catalyses the key step of dimethylsulfoniopropionate biosynthesis. Dimethylsulfoniopropionate plays a pivotal role in the marine sulfur cycle); Thalassiosira pseudonana, Thalassiosira pseudonana CCMP1335 [Kageyama 2018]
- S-adenosyl-L-methionine + (2R)-2-hydroxy-4-(methylsulfanyl)butanoate -> S-adenosyl-L-homocysteine + (2R)-4-(dimethylsulfaniumyl)-2-hydroxybutanoate (the enzyme is involved in biosynthesis of dimethylsulfoniopropionate); bacterium, uncultured bacterium [Sun 2020, Zheng 2020]
- S-adenosyl-L-methionine + (2R)-2-hydroxy-4-(methylsulfanyl)butanoate -> S-adenosyl-L-homocysteine + (2R)-4-(dimethylsulfaniumyl)-2-hydroxybutanoate (the enzyme is involved in biosynthesis of dimethylsulfoniopropionate from methionine); Ulva pertusa [Ito 2011]

Substrates and products:
- no substrates: 3-methylthiopropionate, 3-methylthiopropylamine, D/L-methionine, L-S-methylcysteine; Ulva intestinalis [Summers 1998]
- S-adenosyl-L-methionine + (2R)-2-hydroxy-4-(methylsulfanyl)butanoate -> S-adenosyl-L-homocysteine + (2R)-4-(dimethylsulfaniumyl)-2-hydroxybutanoate; Thalassiosira pseudonana, Thalassiosira pseudonana CCMP1335, Ulva pertusa, bacterium, uncultured bacterium [Kageyama 2018, Ito 2011, Sun 2020, Zheng 2020]
- S-adenosyl-L-methionine + (2R)-2-hydroxy-4-(methylsulfanyl)butanoate -> S-adenosyl-L-homocysteine + (2R)-4-(dimethylsulfaniumyl)-2-hydroxybutanoate (enzyme is specific for (2R)-enantiomer of 2-hydroxy-4-(methylsulfanyl)butanoate); Ulva intestinalis [Summers 1998]
- S-adenosyl-L-methionine + (2R)-2-hydroxy-4-(methylsulfanyl)butanoate -> S-adenosyl-L-homocysteine + (2R)-4-(dimethylsulfaniumyl)-2-hydroxybutanoate (the enzyme shows no detectable methyltransferase activity with other potential substrates including methionine, 4-methylthio-2-oxobutyrate and methylmercaptopropionate); Prymnesium parvum, Prymnesium parvum CCAP946/1B, Prymnesium parvum CCAP941 [Curson 2018]

Inhibitors (-):
- (2R)-4-(dimethylsulfaniumyl)-2-hydroxybutanoate; Ulva pertusa [Ito 2011]
- KCl (inhibits about 50% at concentration of 1.5 M); Thalassiosira pseudonana [Kageyama 2018]
- NaCl (inhibits about 50% at concentration of 1.5 M); Thalassiosira pseudonana [Kageyama 2018]

KM:
- 0.008 mM for (2R)-2-hydroxy-4-(methylsulfanyl)butanoate (S0.5 value, pH 7.0, 22°C); Ulva intestinalis [Summers 1998]
- 0.03 mM for S-adenosyl-L-methionine (S0.5 value, pH 7.0, 22°C); Ulva intestinalis [Summers 1998]
- 0.0601 mM for S-adenosyl-L-methionine (22°, pH not specified in the publication); Prymnesium parvum [Curson 2018]
- 0.0882 mM for (2R)-2-hydroxy-4-(methylsulfanyl)butanoate (22°, pH not specified in the publication); Prymnesium parvum [Curson 2018]
- 0.75 mM for S-adenosyl-L-methionine (pH 8.0, 25°C); Thalassiosira pseudonana [Kageyama 2018]
- 2.1 mM for (2R)-2-hydroxy-4-(methylsulfanyl)butanoate (pH 8.0, 25°C); Thalassiosira pseudonana [Kageyama 2018]

kcat:
- 0.499 s-1 for (2R)-2-hydroxy-4-(methylsulfanyl)butanoate (22°C, pH not specified in the publication); Prymnesium parvum [Curson 2018]
- 0.515 s-1 for S-adenosyl-L-methionine (22°C, pH not specified in the publication); Prymnesium parvum [Curson 2018]

kcat/KM:
- 5.6 mM-1 s-1 for (2R)-2-hydroxy-4-(methylsulfanyl)butanoate (22°C, pH not specified in the publication); Prymnesium parvum [Curson 2018]
- 8.5 mM-1 s-1 for S-adenosyl-L-methionine (22°C, pH not specified in the publication); Prymnesium parvum [Curson 2018]

Function:
- evolution (evolutionary analysis suggests that eukaryotic enzyme (DSYB) originates in bacteria and is passed to eukaryotes early in their evolution); Lingulodinium polyedra, Symbiodinium microadriaticum, Prymnesium parvum, Acropora cervicornis, Fragilariopsis cylindrus, Alexandrium tamarense, Chrysochromulina tobinii [Curson 2018]
- evolution (the bacterial DsyB enzyme is homologous to the algal DSYB enzyme and likely originates in bacteria); bacterium [Sun 2020]
- malfunction (metagenome data show that bacterial dsyB mutants are less tolerant of deep ocean pressures than wild-type strains); uncultured bacterium [Zheng 2020]
- metabolism (the enzyme catalyses the key step of dimethylsulfoniopropionate biosynthesis in phytoplankton); Lingulodinium polyedra, Symbiodinium microadriaticum, Prymnesium parvum, Acropora cervicornis, Fragilariopsis cylindrus, Alexandrium tamarense, Chrysochromulina tobinii [Curson 2018]
- metabolism (the enzyme catalyses the key step of dimethylsulfoniopropionate biosynthesis. Dimethylsulfoniopropionate plays a pivotal role in the marine sulfur cycle); Thalassiosira pseudonana [Kageyama 2018]
- physiological function (enzyme is involved in synthesis of dimethylsulfoniopropionate. A DsyB disruption mutant no longer produces dimethylsulfoniopropionate but accumulates approximately threefold more 4-methylthio-2-hydroxybutyrate than the wild-type); Roseibium aggregatum [Curson 2017]
- physiological function (recombinant expression in Rhizobium leguminosarum confers dimethylsulfoniopropionate production from 4-methylthio-2-hydroxybutanoate); Pseudooceanicola batsensis, Salipiger bermudensis, Amorphus coralli [Curson 2017]
- physiological function (the enzyme is involved in biosynthesis of dimethylsulfoniopropionate from methionine. Sulfur deficiency increases the activity of the sulfur assimilation enzyme O-acetyl serine sulfhydrylase but decreases the 2-hydroxy-4-(methylsulfanyl)butanoate S-methyltransferase activity); Ulva pertusa [Ito 2011]
- physiological function (the enzyme is involved in biosynthesis of the marine osmolyte dimethylsulfoniopropionate (DMSP). The physiological function for DMSP in hydrostatic pressure protection. Bacteria are key DMSP producers in deep seawater and sediment. The genetic potential for bacterial DMSP synthesis via the dsyB gene and its transcription is greater in the deep ocean, and is highest in the sediment.s DMSP catabolic potential is present throughout the trench waters, but is less prominent below 8000 m, perhaps indicating a preference to store DMSP in the deep for stress protection. Deep ocean bacterial isolates show enhanced DMSP production under increased hydrostatic pressure. No eukaryotic DMSP synthesis genes are detected in any metagenomes, even from the surface waters); uncultured bacterium [Zheng 2020]
- physiological function (the enzyme is involved in the 3-dimethylsulfoniopropionate synthesis pathway. The enzyme may be involved to confer osmotolerance. The product (2R)-4-(dimethylsulfaniumyl)-2-hydroxybutanoate is an osmoprotectant); Ulva intestinalis [Summers 1998]

Expression:
- down-regulated (activity decreased upon S deficiency); Ulva pertusa [Ito 2011]
- up-regulated (DSYB transcription levels increases with dimethylsulfoniopropionate concentrations); Prymnesium parvum [Curson 2018]
- up-regulated (activity increases upon the increase of salinity); Ulva pertusa [Ito 2011]
- up-regulated (high salinity and nitrogen limitation stresses cause the increase of dimethylsulfoniopropionate content and TpMMT protein in Thalassiosira); Thalassiosira pseudonana [Kageyama 2018]
- up-regulated (increased dimethylsulfoniopropionate production and DsyB transcription levels are observed, to varying degrees, in response to increased salinity, decreased nitrogen, decreased temperature and in stationary phase compared to the exponential growth phase); Roseibium aggregatum [Curson 2017]

Localisation:
- chloroplast; Prymnesium parvum [Curson 2018]
- mitochondrion; Prymnesium parvum [Curson 2018]

Subunits:
- monomer (1 * 40000, SDS-PAGE); Thalassiosira pseudonana [Kageyama 2018]

Molecular weight:
- 40000 Da (SDS-PAGE); Thalassiosira pseudonana [Kageyama 2018]

pH optimum:
- 6.5-8 (broad); Ulva intestinalis [Summers 1998]
- 8; Thalassiosira pseudonana [Kageyama 2018]

Temperature optimum:
- 25 °C; Thalassiosira pseudonana [Kageyama 2018]

Cloning:
- expression in Escherichia coli BL21 (DE3) cells; Thalassiosira pseudonana [Kageyama 2018]

Names used:
- dsyB; bacterium, uncultured bacterium, Lingulodinium polyedra, Symbiodinium microadriaticum, Prymnesium parvum, Acropora cervicornis, Fragilariopsis cylindrus, Alexandrium tamarense, Chrysochromulina tobinii, Roseibium aggregatum [Sun 2020, Zheng 2020, Curson 2018, Curson 2017]
- methylthiohydroxybutryate methyltransferase; Lingulodinium polyedra, Symbiodinium microadriaticum, Prymnesium parvum, Acropora cervicornis, Fragilariopsis cylindrus, Alexandrium tamarense, Chrysochromulina tobinii [Curson 2018]
- methylthiohydroxybutyrate S-methyltransferase; bacterium [Sun 2020]
- MMT; Lingulodinium polyedra, Symbiodinium microadriaticum, Prymnesium parvum, Acropora cervicornis, Fragilariopsis cylindrus, Alexandrium tamarense, Chrysochromulina tobinii [Curson 2018]
- MTHB methyltransferase; Roseibium aggregatum [Curson 2017]
- MTHB S-methyltransferase; Ulva pertusa, bacterium [Ito 2011, Sun 2020]
- MTHB-methyltransferase; Thalassiosira pseudonana [Kageyama 2018]
- SIAM614_21095; Roseibium aggregatum [Curson 2017]
- Tp23128; Thalassiosira pseudonana [Kageyama 2018]
- TpMT2; Thalassiosira pseudonana [Kageyama 2018]
- XP_002291473; Thalassiosira pseudonana [Kageyama 2018]

References:
[Kageyama 2018] Kageyama, H.; Tanaka, Y.; Shibata, A.; Waditee-Sirisattha, R.; Takabe, T. Dimethylsulfoniopropionate biosynthesis in a diatom Thalassiosira pseudonana Identification of a gene encoding MTHB-methyltransferase (2018), Arch. Biochem. Biophys., 645, 100-106 .
[Ito 2011] Ito, T.; Asano, Y.; Tanaka, Y.; Takabe, T. REGULATION OF BIOSYNTHESIS OF DIMETHYLSULFONIOPROPIONATE AND ITS UPTAKE IN STERILE MUTANT OF ULVA PERTUSA (CHLOROPHYTA)1 (2011), J. Phycol., 47, 517-523 .
[Sun 2020] Sun, H.; Zhang, Y.; Tan, S.; Zheng, Y.; Zhou, S.; Ma, Q.-Y.; Yang, G.-P.; Todd, J.D.; Zhang, X.-H. DMSP-producing bacteria are more abundant in the surface microlayer than subsurface seawater of the east china sea (2020), Microb. Ecol., 80, 350-365 .
[Zheng 2020] Zheng, Y.; Wang, J.; Zhou, S.; Zhang, Y. Liu, J.; Xue, C.-X.; Williams, B.T.; Zhao, X.; Zhao, L.; Zhu, X.-Y.; Sun, C.; Zhang, H.-H.; Xiao, T.; Yang, G.-P.; Todd, J.D.; Zhang, X.-H. Bacteria are important dimethylsulfoniopropionate producers in marine aphotic and high-pressure environments (2020), Nat. Commun., 11, 4658 .
[Curson 2018] Curson, A.; Williams, B.; Pinchbeck, B.; Sims, L.; Martinez, A.; Rivera, P.; Kumaresan, D.; Mercade, E.; Spurgin, L.; Carrion, O.; Moxon, S.; Cattolico, R.; Kuzhiumparambil, U.; Guagliardo, P.; Clode, P.; Raina, J.; Todd, J. DSYB catalyses the key step of dimethylsulfoniopropionate biosynthesis in many phytoplankton (2018), Nat. Microbiol., 3, 430-439 .
[Summers 1998] Summers, P.; Nolte, K.; Cooper, A.; Borgeas, H.; Leustek, T.; Rhodes, D.; Hanson, A. Identification and stereospecificity of the first three enzymes of 3-dimethylsulfoniopropionate biosynthesis in a chlorophyte alga (1998), Plant Physiol., 116, 369-378 .
[Curson 2017] Curson, A.R.J.; Liu, J.; Bermejo Martínez, A.; Green, R.T.; Chan, Y.; Carrion, O.; Williams, B.T.; Zhang, S.-H.; Yang, G.-P.; Bulman Page, P.C.; Zhang, X.-H.; Todd, J.T. Dimethylsulfoniopropionate biosynthesis in marine bacteria and identification of the key gene in this process (2017), Nat. Microbiol., 2, 17009 .